piperine
Bos taurus, Comparative Toxicogenomics Database, MeSH C008922

Effects on cell and tissue processes:
- piperine promotes the reaction [Curcumin results in decreased ATP biosynthetic process], in Retina, Rod Cell Outer Segment (PMID 25917043)
- [Curcumin co-treated with piperine] promotes the reaction [Adenosine Diphosphate results in decreased cellular respiration], in Retina, Rod Cell Outer Segment (PMID 25917043)
